Candidate Homo sapiens genes, from OCR of the figure and alias matching: AGO1

Caption: Model depicting the possible roles of miRNAs and phased secondary siRNAs (phasiRNA) in the regulation of R-genes. A Under normal conditions, when the host plant is not challenged, constitutive and unregulated expression of R-genes results in high fitness costs; B In the direct targeting pathway of R-genes by miRNA, the MIR loci produce miRNA transcripts that are processed to mature miRNAs. Subsequently, mature miRNA is complexed with AGO1/7 and directly binds to R-gene transcript followed by cleavage, resulting in basal resistance response and concomitant effects on fitness cost (box with dashed line). In the indirect targeting pathway of R-genes by miRNAs, the mature miRNA is produced from MIR loci and interacts with AGO1. The AGO1-miRNA complex binds to PHAS transcripts produced from the coding region of PHAS loci and cleaves the PHAS transcripts in a sequence-specific manner. SGS3 and RDR6 convert the single-stranded RNA to long double-stranded RNA which is processed by DCL4 to phased siRNA (phasiRNA). AGO1/7-phasiRNA complex cleaves R- gene transcripts and maintain the basal level of R-gene expression to achieve optimized and well-balanced resource usage for defense and maintenance of plant fitness by robust growth and development. R genes-resistance genes; AGO1-ARGONAUTE 1; SGS3-SUPPRESSOR OF GENE SILENCING 3; RDR6- RNA-DEPENDENT RNA POLYMERASE 6; DCL4- DICER-LIKE 4
Paper: MicroRNA-mediated host defense mechanisms against pathogens and herbivores in rice: balancing gains from genetic resistance with trade-offs to productivity potential. Kishor Kumar, et al. BMC Plant Biol. 2022;22:351. PMC9290239, F3
Pathway figure: MicroRNA-mediated host defense mechanisms against pathogens and herbivores in rice: balancing gains from genetic resistance with trade-offs to productivity potential
